EVPL (envoplakin)
Signalling relations curated in SPIKE. Organism: Homo sapiens.

Interacts with: PPL (IP) [PMID 16713569]; PLEKHA5 (Y2H) [PMID 20936779]